Relations of Homo sapiens D-xylulose 5-phosphate(2-) in HumanCyc, through Pathway Commons
These relations were computed from reaction records, so a cited paper may support only one of the underlying steps.

D-xylulose 5-phosphate(2-) is produced from D-xylulose [PMID 23179721].